Pathway figure: Graphical overview of interplays between PHR-like TFs and other cellular components under Pi scarcity in plant cells updated with current knowledge obtained from extensive research in Arabidopsis and rice
Paper: Plant PHR Transcription Factors: Put on A Map. Paweł Sega, et al. Genes (Basel). 2019 Dec;10(12):1018. PMC6947268, F2
Possible Homo sapiens genes, matched automatically to the figure's text: SLC37A4, MYCBP2, PLEKHB1, SEMA6A, PSMA1, PSMA2, PSMA3, PSMA4, PSMA5, PSMA6, PSMA7, PSMA8, PSMB1, PSMB10, PSMB2, PSMB3, PSMB4, PSMB5, PSMB6, PSMB7, PSMB8, PSMB9, PSMC1, PSMC2, PSMC3, PSMC4, PSMC5, PSMC6, PSMD1, PSMD10, PSMD11, PSMD12, PSMD13, PSMD14, PSMD2, PSMD3, PSMD4, PSMD5, PSMD6, PSMD7, PSMD8, PSMD9, PSME1, PSME2, PSME3, PSMF1, SEM1, USP5, SOD1

Caption: Graphical overview of interplays between PHR-like TFs and other cellular components under Pi scarcity in plant cells updated with current knowledge obtained from extensive research in Arabidopsis and rice. PHR1 TF represents both AtPHR1 and its rice orthologue OsPHR2. Under sufficient phosphate levels (+P), various inositol pyrophosphate isomers (PP-InsPs, depicted as yellow dots of different sizes) are biosynthesized to mimic the cellular Pi status. In the presence of Pi and ATP, InsP8 messenger molecules are generated by the activity of kinase domain within VIH1/2 enzymes. Such PP-InsPs isomers (InsP6, InsP7, InsP8) compete to bind to the SPX-domain containing proteins, followed by direct inhibition of AtPHR1/OsPHR2 nucleo-cytoplasmic shuttling. This leads to no activation of PSI genes. When the Pi level turns down, the protein level of specific E3 ligases, such as SPX4 degradation E3 ligases 1 or 2 (SDEL1, SDEL2), increases to target SPX-domain containing proteins for proteasomal degradation pathway. NRT1.1B is transcriptionally induced by high nitrate (N) or repressed by low-Pi, where NBIP1 gene is upregulated by both low-Pi and high-N. The nitrate transporter 1.1B (NRT1.1B) trans-membrane nitrate sensor mediates nitrate-triggered SPX4 degradation with NBIP1 E3 ligase in phosphate signaling upon N sufficient conditions. Upon low-Pi, the PHR-like TFs are more preferentially localized in the nucleus and their structure is stabilized by SUMOylation conducted via SIZ1 activity. The PHR-like TFs, as either homo- or heterodimers, can regulate the transcript level of PSI genes by binding to the P1BS motifs present in the gene 5′-UTR or promoter regions. Green and red arrows indicate up- and down-regulation of gene expression, respectively.
